EC 3.2.1.8: endo-1,4-beta-xylanase (BRENDA) (part 24 of 24)
Reaction: (Xylbeta(1-4))n + H2O = (Xylbeta(1-4))n-m + (Xylbeta(1-4))m

Chen, Z.; Zaky, A.A.; Liu, Y.; Chen, Y.; Liu, L.; Li, S.; Jia, Y. Purification and characterization of a new xylanase with excellent stability from Aspergillus flavus and its application in hydrolyzing pretreated corncobs (2019), Protein Expr. Purif., 154, 91-97 .
Organisms: Aspergillus flavus, Aspergillus flavus ATCC 200026, Aspergillus flavus FGSC A1120, Aspergillus flavus JCM 12722, Aspergillus flavus NRRL 3357, Aspergillus flavus SRRC 167
Protein: xlnA (B8NKE9) [Aspergillus flavus, Aspergillus flavus ATCC 200026, Aspergillus flavus FGSC A1120, Aspergillus flavus JCM 12722, Aspergillus flavus NRRL 3357, Aspergillus flavus SRRC 167]
Natural substrates and products: corncob xylan + H2O -> xylobiose + xylotriose + xylopentose + xylohexaose [Aspergillus flavus, Aspergillus flavus SRRC 167, Aspergillus flavus ATCC 200026, Aspergillus flavus FGSC A1120, Aspergillus flavus NRRL 3357, Aspergillus flavus JCM 12722]
Substrates and products: beechwood xylan + H2O -> xylobiose + xylotriose [Aspergillus flavus, Aspergillus flavus SRRC 167, Aspergillus flavus ATCC 200026, Aspergillus flavus FGSC A1120, Aspergillus flavus NRRL 3357, Aspergillus flavus JCM 12722]; corncob xylan + H2O -> xylobiose + xylotriose + ? [Aspergillus flavus, Aspergillus flavus SRRC 167, Aspergillus flavus ATCC 200026, Aspergillus flavus FGSC A1120, Aspergillus flavus NRRL 3357, Aspergillus flavus JCM 12722]; the extracellular xylanase has an endohydrolytic mode of action and hydrolyzes xylotriose to xylobiose through transglycosylation. It can efficiently degrade xylan to mainly yield xylobiose, xylotriose, xylopentose and xylohexaose. In addition, enzyme AfXynA is effective in hydrolyzing pretreated corncobs. No activity with carboxymethyl cellulose, barley glucan, and debranched arabinan or the 4-nitrophenyl glycosides such as 4-nitrophenyl-beta-xylopyranoside [Aspergillus flavus, Aspergillus flavus SRRC 167, Aspergillus flavus ATCC 200026, Aspergillus flavus FGSC A1120, Aspergillus flavus NRRL 3357, Aspergillus flavus JCM 12722]
Metals and ions: no or poor effects by Mg2+, Ba2+, Fe2+, Fe3+, Ca2+, K+, Na+, and Cu2+ at 1 mM [Aspergillus flavus]
Activators (+): SDS (slightly activating) [Aspergillus flavus]
Inhibitors (-): Al3+ (27% inhibition at 1 mM) [Aspergillus flavus]; poor inhibition by DTT and EDTA. Various proteases have poor effects on the xylanase AfXynA, overview [Aspergillus flavus]; Zn2+ (16% inhibition at 1 mM) [Aspergillus flavus]
Specific activity: 838.2 µmol/min/mg (purified native extracellular enzyme XynA, pH 7.5, 55°C, substrate beechwood xylan) [Aspergillus flavus]
Localisation: extracellular (the enzyme is secreted) [Aspergillus flavus]
Source tissue: mycelium [Aspergillus flavus]
Subunits: x * 20200, extracellular enzyme, SDS-PAGE [Aspergillus flavus]
pH optimum: 7.5 [Aspergillus flavus]
Temperature optimum: 55 °C [Aspergillus flavus]
pH stability: 3.5-10.5 (purified extracellular enzyme, stable at) [Aspergillus flavus]
Thermal stability: 50 °C (purified extracellular enzyme, stable up to) [Aspergillus flavus]
Purification: native extracellular enzyme from culture supernatant 3.7fold by ammonium sulfate fractionation and gel filtration [Aspergillus flavus]
Names used: AfXynA [Aspergillus flavus]; beta-1, 4-endoxylanase [Aspergillus flavus]; xlnA [Aspergillus flavus]; XynA [Aspergillus flavus]

Ouephanit, C.; Boonvitthya, N.; Theerachat, M.; Bozonnet, S.; Chulalaksananukul, W. Efficient expression and secretion of endo-1,4-beta-xylanase from Penicillium citrinum in non-conventional yeast Yarrowia lipolytica directed by the native and the preproLIP2 signal peptides (2019), Protein Expr. Purif., 160, 1-6 .
Organisms: Penicillium citrinum, Penicillium citrinum FERM P-15944
Protein: xynA (Q2PGY1) [Penicillium citrinum, Penicillium citrinum FERM P-15944]
Substrates and products: azo-xylan + H2O -> ? [Penicillium citrinum, Penicillium citrinum FERM P-15944]; birchwood xylan + H2O -> xylobiose + xylotriose + ? [Penicillium citrinum, Penicillium citrinum FERM P-15944]
KM: Km of the recombinant enzyme for birchwood xylan is 5.2 mg/ml, pH 5.0, 55°C [Penicillium citrinum]
kcat: 245 s-1 for birchwood xylan (recombinant enzyme, pH 5.0, 55°C) [Penicillium citrinum]
Specific activity: 695.2 µmol/min/mg (purified recombinant deglycosylated extracellular enzyme, pH 5.0, 55°C, substrate birchwood xylan) [Penicillium citrinum]
Post-translational modification: glycoprotein (the recombinant extrecellular enzyme is highly glycosylated) [Penicillium citrinum]
Subunits: x * 20000, recombinant extracellular deglycosylated enzyme, SDS-PAGE, x * 60000, above, recombinant extracellular glycosylated enzyme, SDS-PAGE [Penicillium citrinum]
pH optimum: 5 (recombinant enzyme) [Penicillium citrinum]
pH range: 3.5-6.5 (recombinant enzyme, over 50% of maximal activity within this range, profile overview) [Penicillium citrinum]
Temperature optimum: 55 °C (recombinant enzyme) [Penicillium citrinum]
Temperature range: 40-60 °C (recombinant enzyme, over 50% of maximal activity within this range, profile overview) [Penicillium citrinum]
pH stability: 3-9 (purified recombinant extracellular deglycosylated enzyme, 24 h, over 80% activity remains) [Penicillium citrinum]
Thermal stability: 40 °C (purified recombinant extracellular deglycosylated enzyme, 6 h, over 80% activity remains) [Penicillium citrinum]; 45 °C (purified recombinant extracellular deglycosylated enzyme, 70% activity remains after 30 min, 17% after 3 h, and 6% after 5 h) [Penicillium citrinum]
Cloning: gene xynA, DNA and amino acid sequence determination and analysis, recombinant expression in Yarrowia lipolytica under control of the strong constitutive TEF promoter with the preproLIP2 secretion signal using plasmid JMP62_TEF_Ura3Ex, the enzyme is secreted. Recombinant expression in Pichia pastoris strain GS115 results in only low enzyme activity [Penicillium citrinum]
Purification: recombinant extracellular enzyme 185fold, the enzyme is deglycosylated by EndoH, followed by ultrafiltration, and anion exchange chromatography [Penicillium citrinum]
Names used: xylanase A [Penicillium citrinum]; XynA [Penicillium citrinum]

Peng, Z.; Jin, Y.; Du, J. Enzymatic properties of endo-1,4-beta-xylanase from wheat malt (2019), Protein Pept. Lett., 26, 332-338 .
Organisms: Triticum aestivum
Protein: Q9XGT8
Substrates and products: the endo-1,4-beta-xylanase activity is determined according to the colorimetric method of Biely using 4-O-methyl-D-glucurono-D-xylan as substrate and Remazol Brilliant Blue R dye
Function: physiological function (endo-1,4-beta-xylanase is the most important arabinoxylan (AX) degrading enzyme, which cleaves the beta-xylosidic bond between two D-xylopyranosyl residues linked in beta-(1,4). Arabinoxylan (AX) is the main non-starch polysaccharide in wheat. Wheat malts are traditional raw materials for beer brewing. AX is divided into water-soluble arabinoxylan (WEAX) and water-insoluble arabinoxylan (WUAX). In the mashing stage of beer production, WUAX in malt is degraded by arabinoxylanase to WEAX, which is further degraded to smaller molecules and retained in the final beer)
Source tissue: germinated grain
pH optimum: 5.5
Temperature optimum: 40 °C
Names used: Wxl1

Ghosh, A.; Sutradhar, S.; Baishya, D. Delineating thermophilic xylanase from Bacillus licheniformis DM5 towards its potential application in xylooligosaccharides production (2019), World J. Microbiol. Biotechnol., 35, 34 .
Organisms: Bacillus licheniformis, Bacillus licheniformis DM5
Protein: isolated from Garampani hotspring, Assam, India [Bacillus licheniformis, Bacillus licheniformis DM5]
Substrates and products: arabinoxylan + H2O -> ? (a branched chain xylan) [Bacillus licheniformis, Bacillus licheniformis DM5]; beechwood xylan + H2O -> xylose + xylotriose + xylobiose (best substrate) [Bacillus licheniformis, Bacillus licheniformis DM5]; birchwood xylan + H2O -> ? [Bacillus licheniformis, Bacillus licheniformis DM5]; glucuronoxylan + H2O -> ? (a branched chain xylan) [Bacillus licheniformis, Bacillus licheniformis DM5]; the enzyme shows exo-acting activity against synthetic 4-nitrophenyl xylopyranoside substrates. Molecular interaction analysis of the enzyme with xylobiose, xylotriose, xylotetraose, xylopentaose, and xylohexose, and of xyloologisaccharides with the sugar binding domain (BIAXBP) of probiotic strains, detailed overview. The purified extrecllular enzyme shows maximum activity 2.7 U/ml against beechwood xylan, 2.3 U/ml with birchwood xylan, 1.2 U/ml with glucuronoxylan, and 0.8 U/ml with arabinoxylan [Bacillus licheniformis, Bacillus licheniformis DM5]
KM: Km is 1.5 mg/ml with substrate beechwood xylan [Bacillus licheniformis]
kcat: 0.89 s-1 for arabinoxylan (pH 7.5, 50°C) [Bacillus licheniformis]; 1.03 s-1 for glucuronoxylan (pH 7.5, 50°C) [Bacillus licheniformis]; 1.7 s-1 for birchwood xylan (pH 7.5, 50°C) [Bacillus licheniformis]; 1.8 s-1 for beechwood xylan (pH 7.5, 50°C) [Bacillus licheniformis]
Specific activity: the purified extrecllular enzyme shows maximum activity 2.7 U/ml against beechwood xylan, 2.3 U/ml with birchwood xylan, 1.2 U/ml with glucuronoxylan, and 0.8 U/ml with arabinoxylan [Bacillus licheniformis]
Function: physiological function (the enzymatic hydrolysis of beechwood xylan and preprocessed agrowaste corncob leads to high release of xylotriose and xylobiose oligosaccharide (XOS). Xylobiose and xylotriose exhibit higher binding affinities with the BIAXP transporter protein of probiotic bacteria explaining their easy uptake by the cells. MIxed xylooligosaccharides are cytotoxic to HeLa cells. Bacillus licheniformis strain DM5 is attributed for the production of prebiotic and anti-inflammatory XOS from agrowaste) [Bacillus licheniformis]
Localisation: extracellular [Bacillus licheniformis]
Source tissue: highest production of xylanase from strain DM5 is achieved in the TY medium with cell densities 12 g/l and extracellular protein concentration containing xylanase 400 mg/l [Bacillus licheniformis]
Subunits: x * 38000, native extracellular enzyme, SDS-PAGE [Bacillus licheniformis]
pH optimum: 6.5 [Bacillus licheniformis]
pH range: 5-8 (activity range, profile overview) [Bacillus licheniformis]
Temperature optimum: 50 °C [Bacillus licheniformis]
Temperature range: 25-75 °C (activity range, profile overview) [Bacillus licheniformis]
Thermal stability: 50 °C (partially purified extracellular xylanase, completely stable for 30 min, loss of 50% activity after 120 min) [Bacillus licheniformis]; 60 °C (partially purified extracellular xylanase, loss of 10% activity after 60 min, loss of 55% activity after 120 min) [Bacillus licheniformis]; 70 °C (partially purified extracellular xylanase, loss of 80% activity after 120 min) [Bacillus licheniformis]; 80 °C (partially purified extracellular xylanase, loss of 85% activity after 120 min) [Bacillus licheniformis]; 90 °C (partially purified extracellular xylanase, loss of 90% activity after 120 min) [Bacillus licheniformis]; 100 °C (partially purified extracellular xylanase, inactivation after 120 min) [Bacillus licheniformis]
Purification: native extracellular xylanase partially by ammonium sulfate fractionation and dialysis [Bacillus licheniformis]
Application: synthesis (Bacillus licheniformis strain DM5 is attributed for the production of prebiotic and anti-inflammatory XOS from agrowaste) [Bacillus licheniformis]

Yu, H.; Zhao, S.; Fan, Y.; Hu, C.; Lu, W.; Guo, L. Cloning and heterologous expression of a novel halo/alkali-stable multi-domain xylanase (XylM18) from a marine bacterium Marinimicrobium sp. strain LS-A18 (2019), Appl. Microbiol. Biotechnol., 103, 8899-8909.
Organisms: Marinimicrobium sp. LS-A18
Protein: A0A411LPM1
Substrates and products: beechwood xylan + H2O -> xylooligosaccharides; no activity with carboxymethyl cellulose, starch, and inulin
Metals and ions: Cd2+ (about 115% activity at 10 mM, in the presence of 10% (w/v) NaCl)
Activators (+): NaCl (the enzyme shows activity with a broad NaCl range from 0.2 to 25% (w/v). The enzyme retains 74.1% activity in 25% (w/v) NaCl compared with the highest activity (at 10% (w/v) NaCl). NaCl can increase the optimal temperature from 30°C (no NaCl) to 50°C (10% (w/v) NaCl))
Inhibitors (-): Co2+ (about 70% residual activity at 10 mM, in the presence of 10% (w/v) NaCl); Cu2+ (about 20% residual activity at 10 mM, in the presence of 10% (w/v) NaCl); EDTA (70.1% residual activity at 5 mM); ethanol (74.7% and 25.5% residual activity at 5% and 10% (v/v) ethanol, respectively); Li2+ (about 65% residual activity at 10 mM, in the presence of 10% (w/v) NaCl); not inhibited by SDS and dithiothreitol; Zn2+ (about 60% residual activity at 10 mM, in the presence of 10% (w/v) NaCl)
Subunits: x * 116000, SDS-PAGE
pH optimum: 8
pH range: 6-10 (the enzyme exhibits a broad pH optimum from 6.0 to 10.0, and the enzyme activity sharply decreases to 41.4% and 6.9% at pH 5.0 and 11.0, respectively)
Temperature optimum: 30 °C (optimum temperature without NaCl); 50 °C (optimum temperature with 10% (w/v) NaCl)
pH stability: 7-10 (the enzyme activity is basically unchanged at pH values from 7.0 to 10.0 after 24 h incubation)
Thermal stability: 40-60 °C (the enzyme activity does not change after incubation at 40°C for 2 h, however, it significantly decreases after incubation at 50°C or 60°C. The enzyme retains 14.8% and 2.8% of its activity after incubation at 50°C and 60°C for 30 min, respectively)
Cloning: expressed in Escherichia coli BL21(DE3) cells
Purification: Ni-NTA His-Bind resin column chromatography and Sephadex G-100 gel filtration
Names used: endo-beta-1,4-xylanase; XylM18

Li, Y.; Zhang, X.; Lu, C.; Lu, P.; Yin, C.; Ye, Z.; Huang, Z. Identification and characterization of a novel endo-beta-1,4-xylanase from Streptomyces sp. T7 and its application in xylo-oligosaccharide production (2022), Molecules, 27, 2516.
Organisms: Streptomyces sp. T7
Substrates and products: beechwood xylan + H2O -> xylooligosaccharide; birchwood xylan + H2O -> xylooligosaccharide; corncob xylan + H2O -> xylobiose + xylotriose + xylooligosaccharides (highest activity); the enzyme shows no cellulase, alpha-arabinofuranosidase, beta-xylosidase, or beta-glucosidase activities; oat spelt xylan + H2O -> xylooligosaccharide
Metals and ions: Co2+ (104.1% activity at 1 mM); K+ (102.9% activity at 1 mM); Mg2+ (101.2% activity at 1 mM); Mn2+ (110.4% activity at 5 mM); not influenced by Na+ and Ni2+
Inhibitors (-): EDTA (24.8% residual activity at 5 mM); Fe2+ (43.9% residual activity at 5 mM); Fe3+ (23.7% residual activity at 5 mM); SDS (23.2% residual activity at 5 mM)
Subunits: homodimer (2 * 47000, SDS-PAGE); homodimer (2 * 46600, calculated from amino acid sequence)
pH optimum: 6
pH range: 5-11 (the enzyme is active between pH 5.0 and 11.0)
Temperature optimum: 60 °C
Temperature range: 40-70 °C (the enzyme shows approximately 60% of the maximum activity when assayed between 40 and 70°C, while more than 40% of the enzyme activity below 20°C or above 80°C)
pH stability: 5-11 (the enzyme retains more than 60% of the residual activity from pH 5.0 to pH 11.0 after 24 h of incubation at 4°C)
Thermal stability: 60-80 °C (the enzyme shows excellent thermostability, retaining over 90% of the residual activity after 60 min of incubation at 60°C. Furthermore, the enzyme retains more than 40% activity when incubated at 80°C for 60 min)
Cloning: expressed in Escherichia coli BL21(DE3) cells
Purification: ultrasonication, Ni-Sepharose column chromatography, dialysis and ultrafiltration
Names used: endo-beta-1,4-xylanase; xynST7